# IRX1 (iroquois homeobox 1)

Organism: Homo sapiens
Source: CollecTRI
Content: signed transcription factor to target gene interactions collected from curated and text-mined resources

Activated targets (8):
- ANPEP (alanyl aminopeptidase, membrane): SIGNOR; PMID 20440264
- ERMAP (erythroblast membrane associated protein (Scianna blood group)): SIGNOR; PMID 20440264
- INHBA (inhibin subunit beta A): SIGNOR; PMID 20440264
- KDR (kinase insert domain receptor): SIGNOR; PMID 20440264
- PTGS2 (prostaglandin-endoperoxide synthase 2): SIGNOR; PMID 20440264
- RALGPS1 (Ral GEF with PH domain and SH3 binding motif 1): SIGNOR; PMID 20440264
- SPON1 (spondin 1): SIGNOR; PMID 20440264
- UGT8 (UDP glycosyltransferase 8): SIGNOR; PMID 20440264

Repressed targets (10):
- BPI (bactericidal permeability increasing protein): GOA, SIGNOR; PMID 20440264
- CELF2 (CUGBP Elav-like family member 2): GOA, SIGNOR; PMID 20440264
- EGR1 (early growth response 1): SIGNOR; PMID 20440264
- COL9A3 (collagen type IX alpha 3 chain): GOA, SIGNOR; PMID 20440264
- DKK3 (dickkopf Wnt signaling pathway inhibitor 3): GOA, SIGNOR; PMID 20440264
- NPTX1 (neuronal pentraxin 1): GOA, SIGNOR; PMID 20440264
- PHYHIPL (phytanoyl-CoA 2-hydroxylase interacting protein like): GOA, SIGNOR; PMID 20440264
- BDKRB2 (bradykinin receptor B2): GOA, SIGNOR; PMID 20440264
- PTGER1 (prostaglandin E receptor 1): GOA, SIGNOR; PMID 20440264
- FGF7 (fibroblast growth factor 7): GOA, SIGNOR; PMID 20440264

Targets with no sign in the literature, counted as activated by default (2):
- IRX1 (iroquois homeobox 1): ExTRI; PMID 21108064
- SHH (sonic hedgehog signaling molecule): GEREDB; PMID 16457994
